Pathway figure: Detoxication versus Bioactivation Pathways of Lapatinib In Vitro: UGT1A1 Catalyzes the Hepatic Glucuronidation of Debenzylated Lapatinib
Paper: Detoxication versus Bioactivation Pathways of Lapatinib In Vitro: UGT1A1 Catalyzes the Hepatic Glucuronidation of Debenzylated Lapatinib. Dasean T. Nardone-White, et al. Drug Metab Dispos. 2021 Mar;49(3):233-244. PMC7883098, F1

Caption: Metabolic pathway of lapatinib via O-dealkylation and subsequent metabolism.
